Relations of Homo sapiens 17beta-hydroxy-5alpha-androstan-3-one in HumanCyc, through Pathway Commons
The pairs below are inferred automatically from reactions and complexes. Any citations are for those, not for the pair itself.

17beta-hydroxy-5alpha-androstan-3-one is produced from 5alpha-androstane-3alpha,17beta-diol [PMID 10487690, 11134149].
17beta-hydroxy-5alpha-androstan-3-one is used to produce 5alpha-androstane-3,17-dione; 5alpha-androstane-3alpha,17beta-diol [PMID 10487690, 11134149].